Prdx2: innate immunity interactions
Curated in InnateDB. Organism: Mus musculus.

- Eed interacts with Prdx2 (physical association). coimmunoprecipitation, stem cell, embryo, PMID 24457600; affinity chromatography technology, PMID 24457600
- Stat4 interacts with Prdx2 (transcriptional regulation; Prdx2 dna). chromatin immunoprecipitation array, CD4-positive helper T cell, PMID 19710469